Organism: Bos taurus
Type: enzyme
General function: Involved in high voltage-gated calcium channel activity

Associated metabolites:
Calcium

Protein: Calcium channel, voltage-dependent, P/Q type, Cav2.1 alpha 1A subunit (gene CACNA1A, UniProt A5ACB6, BMDBP02742)